2-Naphthaldehyde
KEGG compound C14099
Also called: 2-Naphthalenecarboxaldehyde

## Properties
  Formula: C11H8O
  Exact mass: 156.0575
  Mol weight: 156.18

## Reactions
  (2-Naphthyl)methanol + NAD+ <=> 2-Naphthaldehyde + NADH + H+ (R06927, EC 1.1.1.1)
  2-Naphthaldehyde + NAD+ + H2O <=> 2-Naphthoic acid + NADH + H+ (R06928, EC 1.2.1.-)
  2-Naphthaldehyde <=> 4-Formylsalicylic acid (R06929)

## Pathways
  Naphthalene degradation (map00626)
  Microbial metabolism in diverse environments (map01120)
  Degradation of aromatic compounds (map01220)

## Cross-references
  CAS: 66-99-9
  PubChem: 854335
  ChEBI: 52368
  NIKKAJI: J4.847J
